MNXR164881: 1-phosphatidylinositol 4-kinase

Reaction: a 1-acyl-2-(5Z,8Z,11Z,14Z-eicosatetraenoyl)-sn-glycero-3-phospho-(1D-myo-inositol) (MNXM146780) + ATP (MNXM3) = ADP (MNXM40333) + a 1-acyl-2-arachidonoyl-phosphatidylinositol 4-phosphate (MNXM743721)
Not balanced or not checked.
Compounds:
- a 1-acyl-2-(5Z,8Z,11Z,14Z-eicosatetraenoyl)-sn-glycero-3-phospho-(1D-myo-inositol) (MNXM146780; chebi:75243), C30H47O13P*, charge -1, SMILES [*]C(=O)OC[C@H](COP(=O)([O-])O[C@@H]1[C@H](O)[C@H](O)[C@@H](O)[C@H](O)[C@H]1O)OC(=O)CCC/C=C\C/C=C\C/C=C\C/C=C\CCCCC
- ATP (MNXM3; chebi:30616), C10H12N5O13P3, charge -4, SMILES NC1=NC=NC2=C1N=CN2[C@@H]1O[C@H](COP(=O)([O-])OP(=O)([O-])OP(=O)([O-])[O-])[C@@H](O)[C@H]1O
- ADP (MNXM40333; chebi:456216), C10H12N5O10P2, charge -3, SMILES NC1=NC=NC2=C1N=CN2[C@@H]1O[C@H](COP(=O)([O-])OP(=O)([O-])[O-])[C@@H](O)[C@H]1O
- a 1-acyl-2-arachidonoyl-phosphatidylinositol 4-phosphate (MNXM743721; metacycM:1-Acyl-2-Arachidonoyl-PI-4P), C30H46O16P2*, charge -3, SMILES [*]C(=O)OC[C@H](COP(=O)([O-])O[C@H]1[C@H](O)[C@@H](O)[C@H](OP(=O)([O-])[O-])[C@@H](O)[C@H]1O)OC(=O)CCC/C=C\C/C=C\C/C=C\C/C=C\CCCCC
EC numbers: 2.7.1.67 (1-phosphatidylinositol 4-kinase)

The same reaction in each source database:
- MetaCyc RXN-20526: a 1-acyl-2-arachidonoyl-phosphatidylinositol + ATP => a 1-acyl-2-arachidonoyl-phosphatidylinositol 4-phosphate + ADP + H+
